Lisinopril Action Pathway
Source: PathBank, through Pathway Commons. Organism: Homo sapiens.
The pairs below are inferred automatically from reactions and complexes. Any citations are for those, not for the pair itself.

Network:
- REN catalyses a step that precedes the step catalysed by ACE.
- Angiotensin I is consumed under control of ACE.
- Angiotensin I is used to produce Ile(5)-angiotensin II.
- ACE controls production of Ile(5)-angiotensin II.
- REN controls production of Angiotensin I.

Genes (2): ACE, REN
Small molecules (2): Angiotensin I; Ile(5)-angiotensin II